Compound: D-Alluronic acid
KEGG compound C21037
Also called: D-Allopyranuronic acid

## Properties
  Formula: C6H10O7
  Exact mass: 194.0427
  Mol weight: 194.1394

## Cross-references
  PubChem: 254816262
  ChEBI: 182515
